MNXR155585: Diacylglycerol kinase(22:6(4Z,7Z,10Z,13Z,16Z,19Z)/18:2(9Z,12Z))

Reaction: 1,2-Diacyl-sn-glycerol(22:6(4Z,7Z,10Z,13Z,16Z,19Z)/18:2(9Z,12Z)) + ATP = 1-4,7,10,13,16,19-docosahexaenoyl-2-9,12-octadecadienoyl-sn-glycerol-3-phosphate + ADP
Not balanced or not checked.
Compounds:
- 1,2-Diacyl-sn-glycerol(22:6(4Z,7Z,10Z,13Z,16Z,19Z)/18:2(9Z,12Z)) (MNXM1091581; biggM:12dgr226n3182n6)
- ATP (MNXM3; chebi:30616), C10H12N5O13P3, charge -4, SMILES NC1=NC=NC2=C1N=CN2[C@@H]1O[C@H](COP(=O)([O-])OP(=O)([O-])OP(=O)([O-])[O-])[C@@H](O)[C@H]1O
- 1-4,7,10,13,16,19-docosahexaenoyl-2-9,12-octadecadienoyl-sn-glycerol-3-phosphate (MNXM1093588; biggM:pa226n3182n6)
- ADP (MNXM40333; chebi:456216), C10H12N5O10P2, charge -3, SMILES NC1=NC=NC2=C1N=CN2[C@@H]1O[C@H](COP(=O)([O-])OP(=O)([O-])[O-])[C@@H](O)[C@H]1O

The same reaction in each source database:
- BiGG DAGK_DHA_LNA_c (Diacylglycerol kinase(22:6(4Z,7Z,10Z,13Z,16Z,19Z)/18:2(9Z,12Z))): ADP C10H12N5O10P2 + H+ + 1-4,7,10,13,16,19-docosahexaenoyl-2-9,12-octadecadienoyl-sn-glycerol-3-phosphate = ATP C10H12N5O13P3 + 1,2-Diacyl-sn-glycerol(22:6(4Z,7Z,10Z,13Z,16Z,19Z)/18:2(9Z,12Z))
